JLP1 (SGD:S000003980)
Organism: Saccharomyces cerevisiae S288C
Type: Gene Ontology causal activity model

Annotated activities:
- JLP1 acts in sulfur compound catabolic process [mutant phenotype: PMID 10482536]
- JLP1 has sulfonate dioxygenase activity [direct assay: PMID 10482536]
Other statements:
- JLP1 has no recorded location [no data found: GO_REF:0000015]